Lactose Synthesis (SMP0000444, PW000049)

Organism: Homo sapiens
Category: Metabolite Pathway / Metabolic

Summary
Lactose synthesis occurs only in the mammary glands, producing lactose (4-O-B-D-galactosylpyranosyl-a-D-glucopyranoside), the major sugar in milk. Lactose is created by joining two monosaccarides with a B1,4 glycosidic bond. Glucose is first converted to UDP-galactose via the enzyme galactose-1-phosphate uridylyltransferase. UDP-galactose is then transported into the Golgi by the UDP galactose translocator, an antiporter which uses facilitated transport to move UDP galactose into the Golgi and exports UMP. Once inside the Golgi, the UDP galactose and glucose (which moves into the golgi via the GLUT-1 transporter) become substrates for the lactose synthase enzyme complex, comprised of the enzymatic subunit, galactosyltransferase with its regulatory subunit, Alpha-lactalbumin. Lactose synthase creates lactose through bonding galactose from UDP to glucose through a glycosidic bond. Although GT is found in many tissues in the body, Alpha-lactalbumin is only found on the inner surface of the Golgi in the mammary glands, limiting lactose production to the mammaries.

Proteins
Solute carrier family 2, facilitated glucose transporter member 1 (SLC2A1, P11166); UMP-CMP kinase (CMPK1, P30085); UDP-galactose translocator (SLC35A2, P78381); Nucleoside diphosphate kinase B (NME2, P22392); UTP--glucose-1-phosphate uridylyltransferase (UGP2, Q16851); Beta-1,4-galactosyltransferase 1 (B4GALT1, P15291); Glucose-6-phosphatase (G6PC1, P35575); Alpha-lactalbumin (LALBA, P00709); Galactose-1-phosphate uridylyltransferase (GALT, P07902); Soluble calcium-activated nucleotidase 1 (CANT1, Q8WVQ1)

Metabolites
Adenosine diphosphate; Adenosine triphosphate; D-Glucose; Galactose 1-phosphate; Glucose 1-phosphate; Phosphate; Phosphoric acid; Pyrophosphate; Uridine 5'-diphosphate; Uridine 5'-monophosphate; Uridine diphosphate glucose; Uridine diphosphategalactose; Uridine triphosphate; Water; α-Lactose

Reactions and transport
1. Adenosine triphosphate + Uridine 5'-diphosphate => Adenosine diphosphate + Uridine triphosphate; catalysed by Nucleoside diphosphate kinase B (NME2); in Cytosol
2. Glucose 1-phosphate + Uridine triphosphate => Pyrophosphate + Uridine diphosphate glucose; catalysed by UTP--glucose-1-phosphate uridylyltransferase (UGP2); EC 2.7.7.9; in Cytosol
3. Glucose 1-phosphate + Uridine diphosphategalactose <=> Galactose 1-phosphate + Uridine diphosphate glucose; catalysed by Galactose-1-phosphate uridylyltransferase (GALT); EC 2.7.7.12; in Cytosol
4. Uridine 5'-diphosphate + Water => Uridine 5'-monophosphate + Phosphoric acid; catalysed by Soluble calcium-activated nucleotidase 1 (CANT1); EC 3.6.1.6; in Golgi apparatus
5. Transport: Uridine diphosphategalactose [Cytosol] + Uridine 5'-monophosphate [Golgi apparatus] => Uridine diphosphategalactose [Golgi apparatus] + Uridine 5'-monophosphate [Cytosol]; transporter: UDP-galactose translocator (SLC35A2)
6. Adenosine triphosphate + Uridine 5'-monophosphate => Adenosine diphosphate + Uridine 5'-diphosphate; catalysed by UMP-CMP kinase (CMPK1); in Cytosol
7. Glucose 1-phosphate + Water => Phosphate + D-Glucose; catalysed by Glucose-6-phosphatase (G6PC1); EC 3.1.3.9; in Cytosol
8. Transport: D-Glucose [Cytosol] => D-Glucose [Golgi apparatus]; transporter: Solute carrier family 2, facilitated glucose transporter member 1 (SLC2A1)
9. D-Glucose + Uridine diphosphategalactose => α-Lactose + Uridine 5'-diphosphate; catalysed by Lactose synthase (LALBA, B4GALT1); in Golgi apparatus

References
PMID 8211187, PMID 14702039, PMID 16625196, PMID 8354390, PMID 8631325, PMID 15489334, PMID 1988104, PMID 1851158